EC 1.1.1.341: CDP-abequose synthase (BRENDA)
Reaction: CDP-alpha-D-abequose + NADP+ = CDP-4-dehydro-3,6-dideoxy-alpha-D-glucose + NADPH + H+
Class: Oxidoreductases > Acting on the CH-OH group of donors > With NAD+ or NADP+ as acceptor
Synonyms: rfbJ
KEGG pathways: Amino sugar and nucleotide sugar metabolism
MetaCyc pathways: CDP-abequose biosynthesis

Protein:
- Salmonella enterica subsp. enterica serovar Typhi, Salmonella enterica subsp. enterica serovar Typhi LT2 [Hone 1994]
- serogroup VA; Yersinia pseudotuberculosis [Thorson 1994]
- rfbJ (P0A1P4); Salmonella enterica subsp. enterica serovar Typhimurium [Wyk 1989, Luk 1993]
- rfbJ (Q05342) (putative; serogroup IIA); Yersinia pseudotuberculosis [Kessler 1991]

Function:
- physiological function (enzyme catalyzes the last step in synthesis of CDP-abequose from CPD-glucose. The 3,6-dideoxyhexose biosynthetic genes are clustered and relatively conserved throughout all four serogroups of Yersinia tuberculosis); Yersinia pseudotuberculosis [Thorson 1994]
- physiological function (enzyme is involved in synthesis of abequose, a constituent of the O-antigen of Salmonella B group strains); Salmonella enterica subsp. enterica serovar Typhimurium [Wyk 1989]
- physiological function (insertion of the gene rfbJ encoding abequose synthase into a suicide vector and integration into the rfb clusters of wild-type Salmonella typhi Vi-positive strain ISP 1820, Salmonella typhi Vi-negative strain H400, and a double aro mutant of Salmonella typhi ISP 1820, strain CVD 906. Strains carrying the vector express the O4 antigen in place of the O9 antigen in the lipopolysaccharide molecule. Results suggest that the development of the 0-antigen serotype diversity of Salmonella is probably the result of both sequence divergence and recombination between heterologous rfb sequences. In addition, the results support the hypothesis that the chemical composition of the Salmonella 0-antigen influences the interaction of individual serotypes with complement); Salmonella enterica subsp. enterica serovar Typhi [Hone 1994]

Subunits:
- x * 33000, SDS-PAGE, x * 34106, calculated; Salmonella enterica subsp. enterica serovar Typhimurium [Wyk 1989]

Molecular weight:
- 33000 Da (x * 33000, SDS-PAGE, x * 34106, calculated); Salmonella enterica subsp. enterica serovar Typhimurium [Wyk 1989]
- 34106 Da (x * 33000, SDS-PAGE, x * 34106, calculated); Salmonella enterica subsp. enterica serovar Typhimurium [Wyk 1989]

Cloning:
- expression in Escherichia coli; Yersinia pseudotuberculosis [Kessler 1991]

Application:
- analysis (selection and use of primers to target defined regions of the abequose and paratose synthase genes responsible for biosynthesis of the oligosaccharide repeating units of the 0-antigenic lipopolysaccharide, in order to differentiate Salmonella serogroups. In a polymerase chain reaction assay utilizing these rjb-specific primers, all of the 40 salmonellae belonging to serogroups B, C2, and D plus A could accurately be identified among a total of 123 clinical isolates tested. No false-positive reactions were detected); Salmonella enterica subsp. enterica serovar Typhimurium [Luk 1993]
- medicine (insertion of the gene rfbJ encoding abequose synthase into a suicide vector and integration into the rfb clusters of wild-type Salmonella typhi Vi-positive strain ISP 1820, Salmonella typhi Vi-negative strain H400, and a double aro mutant of Salmonella typhi ISP 1820, strain CVD 906. Strains carrying the vector express the O4 antigen in place of the O9 antigen in the lipopolysaccharide molecule. Results support the hypothesis that the chemical composition of the Salmonella 0-antigen influences the interaction of individual serotypes with complement); Salmonella enterica subsp. enterica serovar Typhi [Hone 1994]

Names used:
- rfbJ; Yersinia pseudotuberculosis, Salmonella enterica subsp. enterica serovar Typhimurium [Thorson 1994, Luk 1993]

References:
[Wyk 1989] Wyk, P.; Reeves, P. Identification and sequence of the gene for abequose synthase, which confers antigenic specificity on group B salmonellae: homology with galactose epimerase (1989), J. Bacteriol., 171, 5687-5693.
[Thorson 1994] Thorson, J.; Lo, S.; Ploux, O.; He, X.; Liu, H. Studies of the biosynthesis of 3,6-dideoxyhexoses: Molecular cloning and characterization of the asc (ascarylose) region from Yersinia pseudotuberculosis serogroup VA (1994), J. Bacteriol., 176, 5483-5493.
[Luk 1993] Luk, J.M.; Kongmuang, U.; Reeves, P.R.; Lindberg, A.A. Selective amplification of abequose and paratose synthase genes (rfb) by polymerase chain reaction for identification of Salmonella major serogroups (A, B, C2, and D) (1993), J. Clin. Microbiol., 31, 2118-2123.
[Kessler 1991] Kessler, A.C.; Brown, P.K.; Romana, L.K.; Reeves, P.R. Molecular cloning and genetic characterization of the rfb region from Yersinia pseudotuberculosis serogroup IIA, which determines the formation of the 3,6-dideoxyhexose abequose (1991), J. Gen. Microbiol., 137, 2689-2695.
[Hone 1994] Hone, D.M.; Harris, A.M.; Lim, V.; Levine, M.M. Construction and characterization of isogenic O-antigen variants of Salmonella typhi (1994), Mol. Microbiol., 13, 525-530.